TAS2R41 (Homo sapiens): relations recorded in Comparative Toxicogenomics Database

TAS2R41 is affected by benzo[a]pyrene [PMID 27901495]; copper(II) sulfate [PMID 19549813]; crocidolite asbestos [PMID 17331233]; lead(0) [PMID 19921347].